# Cytochrome c (gene CYCS, UniProt P99999, HMDBP01762, locus 7p15.3)

Organism: Homo sapiens
Location: Mitochondrion matrix
General function: Involved in iron ion binding
Specific function: Plays a role in apoptosis. Suppression of the anti- apoptotic members or activation of the pro-apoptotic members of the Bcl-2 family leads to altered mitochondrial membrane permeability resulting in release of cytochrome c into the cytosol. Binding of cytochrome c to Apaf-1 triggers the activation of caspase-9, which then accelerates apoptosis by activating other caspases
Domains: Cytochrom_C (PF00034)

## Pathways
Oxidative phosphorylation (map00190)

## Associated metabolites
Heme; Minocycline (PMID 11986668, 14680842, 15665864, 16469440, 17067803, 18977395); Imidazole (PMID 17139284, 17016423, 10592235)

## Gene Ontology
Function: iron ion binding; electron carrier activity; heme binding; cation binding; transition metal ion binding; binding; metal ion binding; ion binding

## References
PMID 14702039, PMID 15489334, PMID 17974005, PMID 12690205, PMID 12853948, PMID 2849112, PMID 13933734, PMID 14063298, PMID 9515723, PMID 18345000